Organisms with evidence: Aminobacter aminovorans, Chelatococcus asaccharovorans, Kluyveromyces marxianus
Source: MetaCyc
The source copy stores no step order; order and directions below are inferred from shared metabolites.

Steps:
1. nitrilotriacetate + oxygen + FMNH2 => iminodiacetate + glyoxylate + H2O + FMN (EC 1.14.14.10)
   enzyme: nitrilotriacetate monooxygenase [Aminobacter aminovorans], encoded by ntaA (P54989) + ntaB (P54990); inhibited by Ca2+, Fe2+, p-hydroxymercuribenzoate, EDTA, 5,5'-dithio-bis-2-nitrobenzoate
2. iminodiacetate + H2O + an oxidized unknown electron carrier => glycine + glyoxylate + a reduced unknown electron carrier
   enzyme: iminodiacetate dehydrogenase, gene not recorded; activated by Mg2+, Ba2+, Ca2+; inhibited by Fe2+, Cu2+, Ni2+, dibromothymoquinone, potassium cyanide, Zn2+, antimycin A, Mn2+

Genes (2): ntaA, ntaB

The pathway described above is: nitrilotriacetate degradation

Identifier: PWY-6021
Pathway class: Carboxylic Acid Degradation
Expected taxonomic range: Pseudomonadota; Fungi
References: PMID 11152941, 4362331, 16233066, 1155932, 655711, 10087332, 17487455, 8250558, 11785972, 1368140, 17404695

Summary:
General Background

The metal chelating agents nitrilotriacetate and EDTA are aminopolycarboxylic acids. They are widely used industrially and can be found in natural waters and wastewaters. Copper-nitrilotriacetate and ferric-nitrilotriacetate complexes have been shown to be carcinogenic [PMID 10087332, 17487455]. Bacterial strains that can degrade these compounds have been reported and are of interest as biodegradation agents. Because these compounds occur in the environment mostly as metal ion complexes, the influence of metal ion type on the degradation process is also of interest (reviewed in [PMID 16233066]).

Bacterial strains capable of degrading nitrilotriacetate and EDTA have been isolated. Earlier work identified a pseudomonad that could aerobically degrade nitrilotriacetate and its metal ion complexes [PMID 4362331, 1155932, 655711]. More recently, nitrilotriacetate degradation in Aminobacter aminovorans (previously named Chelobacter heintzii ATCC 29600), a Gram-negative, obligately aerobic bacterium, has been well studied. The two key enzymes in aerobic nitrilotriacetate degradation are a monooxygenase and a membrane-bound dehydrogenase (in [PMID 17404695] and reviewed in [PMID 16233066] and [PMID 11152941]). These enzymes are only expressed when cells are grown on nitrilotriacetate or iminodiacetate [Uetz93]. In addition, a bacterial strain that can degrade nitrilotriacetate anaerobically under denitrifying conditions has been isolated. It was described as a member of the gamma subgroup of the Proteobacteria and it utilized a nitrilotriacetate dehydrogenase [PMID 1368140, 8250558]. Interestingly, a thermotolerant yeast, Kluyveromyces marxianus IMB3, was shown to be capable of using either nitrilotriacetate or iminodiacetate as a sole source of nitrogen for growth, and both nitrilotriacetate monooxygenase and iminodiacetate dehydrogenase enzyme activities were found in cell extracts of this yeast [PMID 11785972].

About This Pathway

The mechanism of transport of nitrilotriacetate, or its metal ion complexes into bacterial cells remains to be investigated. After oxidation and dehydrogenation, the products of the pathway, glyoxylate and glycine, undergo mineralization through as yet undefined steps (reviewed in [PMID 16233066]). The dehydrogenase was shown to be an integral membrane protein, with its activity linked to the respiratory chain [Uetz93].
